Gene set: MERIGOUT_NH4NO3+CO(NH2)2_NH4NO3_ROOT_DN
Species: Arabidopsis thaliana
Database: PlantGSEA
Description: Downregulated in root between [NH4NO3 +CO(NH2)2]- and [NH4NO3]-Arabidopsis grown plants (reference). (TableS4 PubmedID:18508958)
Collection: Literature

Genes (45):
- ASML2 (activator of spomin::LUC2)
- ASPG1 (Eukaryotic aspartyl protease family protein)
- AT1G51980 (Insulinase (Peptidase family M16) protein)
- AT1G64650 (Major facilitator superfamily protein)
- AT1G80380 (P-loop containing nucleoside triphosphate hydrolases superfamily protein)
- AT2G20515 (pollen Ole e I family allergen protein)
- AT2G32600 (hydroxyproline-rich glycoprotein family protein)
- AT2G41410 (Calcium-binding EF-hand family protein)
- AT3G03990 (alpha/beta-Hydrolases superfamily protein)
- AT3G09440 (Heat shock protein 70 (Hsp 70) family protein)
- AT3G52060 (core-2/I-branching beta-1,6-N-acetylglucosaminyltransferase family protein)
- AT3G63210 (mediator of aba-regulated dormancy protein (DUF581))
- AT4G28300 (formin-like protein (DUF1421))
- AT5G07030 (Eukaryotic aspartyl protease family protein)
- AT5G10160 (Thioesterase superfamily protein)
- AT5G19120 (Eukaryotic aspartyl protease family protein)
- AT5G25280 (serine-rich protein-like protein)
- AT5G40450 (A-kinase anchor-like protein)
- AT5G54370 (Late embryogenesis abundant (LEA) protein-like protein)
- ATARCA (Transducin/WD40 repeat-like superfamily protein)
- AVP1 (Inorganic H pyrophosphatase family protein)
- BT1 (BTB and TAZ domain protein 1)
- BT2 (BTB and TAZ domain protein 2)
- CCA1 (circadian clock associated 1)
- CSR1 (chlorsulfuron/imidazolinone resistant 1)
- DWF5 (Ergosterol biosynthesis ERG4/ERG24 family)
- EBF1 (EIN3-binding F box protein 1)
- FAD3 (fatty acid desaturase 3)
- FATB (fatty acyl-ACP thioesterases B)
- GAPCP-1 (glyceraldehyde-3-phosphate dehydrogenase of plastid 1)
- GATA4 (GATA transcription factor 4)
- GH9A1 (glycosyl hydrolase 9A1)
- GH9B1 (glycosyl hydrolase 9B1)
- GH9B13 (glycosyl hydrolase 9B13)
- HD2B (histone deacetylase 2B)
- HSC70-1 (heat shock cognate protein 70-1)
- LHB1B2 (photosystem II light harvesting complex protein B1B2)
- P40 (40s ribosomal protein SA)
- PAB8 (poly(A) binding protein 8)
- PDE345 (Aldolase superfamily protein)
- PHT3;1 (phosphate transporter 3;1)
- RHA2A (RING-H2 finger A2A)
- SIR (sulfite reductase)
- sks4 (SKU5 similar 4)
- TBL36 (TRICHOME BIREFRINGENCE-LIKE 36)
